Pathway: urea degradation
Organism: Burkholderia pseudomallei (strain K96243)

Class: Nitrogen metabolism

Sub-pathway: CO(2) and NH(3) from urea (urease route)
Step 1 of 1: Urease subunit gamma, gene ureA (BPSL2657), UniProt Q63RL5, EC 3.5.1.5
  urea + 2 H2O + H(+) = hydrogencarbonate + 2 NH4(+) [RHEA:20557]
  Location: Cytoplasm
  Evidence for the pathway: by sequence model
Step 1 of 1: Urease subunit beta, gene ureB (BPSL2658), UniProt Q63RL4, EC 3.5.1.5
  urea + 2 H2O + H(+) = hydrogencarbonate + 2 NH4(+) [RHEA:20557]
  Location: Cytoplasm
  Evidence for the pathway: by sequence model
Step 1 of 1: Urease subunit alpha, gene ureC (BPSL2659), UniProt Q63RL3, EC 3.5.1.5
  urea + 2 H2O + H(+) = hydrogencarbonate + 2 NH4(+) [RHEA:20557]
  Cofactors: Ni cation
  Location: Cytoplasm
  Evidence for the pathway: by sequence model
